Transition Toward Nitrogen Deprivation in Diatoms Requires Chloroplast Stand-By and Deep Metabolic Reshuffling
The Transition Toward Nitrogen Deprivation in Diatoms Requires Chloroplast Stand-By and Deep Metabolic Reshuffling. Matteo Scarsini, et al. Front Plant Sci. 2021;12:760516. PMC8811913, F6

Transcriptional changes of the genes involved in glycolysis/gluconeogenesis, pentose phosphate pathways, the synthesis and degradation of chrysolaminarin. Heatmaps are reported when changes in gene expression were observed in at least one of the isoforms. Mitochondrial and plastidial transcriptional changes are reported as overall change, the detailed pathway and transcript abundance change are reported in . Full information on the gene expression change during the time-course of the experiment is reported in . BG, β-glucosidase, GLK, glucokinase; GPI, glucose-6-phosphate isomerase; FBP, fructose-1,6-bisphosphatase; PFK, phosphofructokinase; FBA, fructose bisphosphate aldolase; GAPD, glyceraldehyde-3-phosphate dehydrogenase; PGK, phosphoglycerate kinase; PGAM, phosphoglycerate mutase; ENO, enolase; PK, pyruvate kinase; TIM, triosephosphate isomerase; G6PDH, glucose 6-phosphate dehydrogenase; PGL, 6-phosphogluconolactonase, 6PGDH, phosphogluconate dehydrogenase; RPE2, ribulose-phosphate 3-epimerase; TKT, transketolase; TALDO, transaldolase; UPG/PGM, UDP-glucose-pyrophosphorylase/phosphoglucomutase; PGM, phosphoglucomutase; UGP, UTP–glucose-1-phosphate uridylyltransferase; BGS, 1,3-beta-glucan synthase; TGS, 1,6-β-transglycosylases; Exo-BGA, exo-β-glucanase; Endo-BGA, endo-β-glucanase.

Candidate Homo sapiens genes, from OCR of the figure and alias matching: GPI, TKT, NREP
